Pathway figure: Dietary phytochemical alters caste-associated gene expression in honey bees
Paper: A dietary phytochemical alters caste-associated gene expression in honey bees. Wenfu Mao, et al. Sci Adv. 2015 Aug;1(7):e1500795. PMC4643792, Fig. 3
Text mining of the figure suggests these Homo sapiens genes: APP, ZYX, WG, EGFR

Caption: Up-regulated genes appear in red, and down-regulated genes appear in green. For specific fold change and P values, see table S3.
